Ubiquitin-conjugating enzyme E2 C (gene UBE2C, UniProt Q32PA5, BMDBP00975)

Organism: Bos taurus
Type: enzyme
EC: 2.3.2.23, 2.3.2.24
General function: Involved in ATP binding
Specific function: Accepts ubiquitin from the E1 complex and catalyzes its covalent attachment to other proteins. In vitro catalyzes 'Lys-11'- and 'Lys-48'-linked polyubiquitination. Acts as an essential factor of the anaphase promoting complex/cyclosome (APC/C), a cell cycle-regulated ubiquitin ligase that controls progression through mitosis. Acts by initiating 'Lys-11'-linked polyubiquitin chains on APC/C substrates, leading to the degradation of APC/C substrates by the proteasome and promoting mitotic exit.

Pathways:
Protein modification; Protein ubiquitination

Associated metabolites:
L-Lysine